IL1RL2
Organism: Homo sapiens
Protein name: Interleukin-1 receptor-like 2

Ligands in cell-cell communication lists:
1. IL18 (Interleukin-18): listed by Baccin 2019 (via LIANA), CellTalkDB, Cellinker (via LIANA), EMBRACE (via LIANA), LIANA consensus, LRdb, NicheNet v1, NicheNet v2, OmniPath ligrecextra, Ramilowski 2015, iTALK; literature supported; predicted; cytokine; PMID 9325300
2. IL1RN (Interleukin-1 receptor antagonist protein): listed by CellTalkDB, EMBRACE (via LIANA), LIANA consensus, LRdb, NicheNet v2, OmniPath ligrecextra, Ramilowski 2015, iTALK; putative; cytokine; PMID 22047735
3. IL36A (Interleukin-36 alpha): listed by CellTalkDB, ConnectomeDB2025, Guide to Pharmacology (via LIANA), LRdb, NicheNet v1, NicheNet v2, OmniPath ligrecextra, connectomeDB2020; secreted ligand; predicted; stimulation; PMID 11466363, 30452921, 14734551
4. IL1F10 (Interleukin-1 family member 10): listed by CellTalkDB, ConnectomeDB2025, ICELLNET (via LIANA), ICELLNET v2, LRdb, NicheNet v2, OmniPath ligrecextra; Cytokine: IL1 family; PMID 22315422, 31387327, 26892022
5. IL36B (Interleukin-36 beta): listed by CellTalkDB, ConnectomeDB2025, Guide to Pharmacology (via LIANA), LRdb, NicheNet v1, NicheNet v2, OmniPath ligrecextra; predicted; stimulation; PMID 21965679, 14734551
6. IL36G (Interleukin-36 gamma): listed by CellTalkDB, ConnectomeDB2025, Guide to Pharmacology (via LIANA), LRdb, NicheNet v1, NicheNet v2, OmniPath ligrecextra; predicted; stimulation; PMID 25673295, 11466363, 14734551, 29180446
7. IL36RN (Interleukin-36 receptor antagonist protein): listed by ConnectomeDB2025, Guide to Pharmacology (via LIANA), ICELLNET (via LIANA), ICELLNET v2, NicheNet v2, OmniPath ligrecextra, connectomeDB2020; Cytokine: IL1 family; secreted ligand; inhibition; PMID 20959797, 24332029, 20081871, 22315422